S-adenosyl-L-methionine biosynthesis in Streptococcus pyogenes serotype M1

Class: Amino-acid biosynthesis

Sub-pathway: S-adenosyl-L-methionine from L-methionine
Step 1 of 1: S-adenosylmethionine synthase, gene metK (SPy_1359), UniProt Q99Z77, EC 2.5.1.6
  L-methionine + ATP + H2O = S-adenosyl-L-methionine + phosphate + diphosphate [RHEA:21080]
  Cofactors: Mg(2+), K(+)
  Location: Cytoplasm
  Function: Catalyzes the formation of S-adenosylmethionine (AdoMet) from methionine and ATP. The overall synthetic reaction is composed of two sequential steps, AdoMet formation and the subsequent tripolyphosphate hydrolysis which occurs prior to release of AdoMet from the enzyme.
  Evidence for the pathway: by sequence model
